Ortholog: antitoxin YafN
KEGG ortholog K19161
Symbol: yafN

## Genes in model organisms
  Escherichia coli K-12 MG1655: yafN
